Organism: Escherichia coli O1:K1 / APEC

Sub-pathway: D-ribose 5-phosphate from beta-D-ribopyranose
Step 1 of 2: D-ribose pyranase, gene rbsD (Ecok1_37240), UniProt A1AHS8, EC 5.4.99.62
  beta-D-ribopyranose = beta-D-ribofuranose [RHEA:25432]
  Location: Cytoplasm
  Evidence for the pathway: by sequence model

Pathway: D-ribose degradation (carbohydrate metabolism) in Escherichia coli O1:K1 / APEC.
